Specionin
KEGG compound C09799

[Properties]
- Formula: C20H26O8
- Exact mass: 394.1628
- Mol weight: 394.41

[Classification]
- Phytochemical compounds > Terpenoids > Monoterpenoids (C10) > Iridoids

[Cross-references]
- CAS: 96944-53-5
- PubChem: 11987
- ChEBI: 9214
- KNApSAcK: C00003099
- J-GLOBAL: J230.932G
